Organism: Listeria monocytogenes serotype 4b (strain F2365)

Member: L-rhamnose mutarotase, gene rhaM (LMOf2365_2836), UniProt Q71VR6, EC 5.1.3.32
  alpha-L-rhamnose = beta-L-rhamnose [RHEA:25584]
  Location: Cytoplasm
  Function: Involved in the anomeric conversion of L-rhamnose.
  Evidence for the pathway: by sequence model

Pathway: L-rhamnose metabolism (carbohydrate metabolism) in Listeria monocytogenes serotype 4b (strain F2365).
